Organism: Homo sapiens
EC: 1.16.3.1
Location: Membrane; Single-pass type I membrane protein (Potential)
General function: Involved in copper ion binding
Specific function: May function as a ferroxidase and may be involved in copper transport and homeostasis
Domains: Cu-oxidase_2 (PF07731), Cu-oxidase_3 (PF07732)

Associated metabolites
Copper

Gene Ontology
Function: cation binding; metal ion binding; binding; catalytic activity; transition metal ion binding; oxidoreductase activity; ion binding; copper ion binding
Process: oxidation reduction; metabolic process

References
PMID 17974005, PMID 16554811

Protein: Hephaestin-like protein 1 (gene HEPHL1, UniProt Q6MZM0, HMDBP08248, locus 11q21)